RHEA:34219: 2-hydroxymuconate-6-semialdehyde dehydrogenase

Enzyme classification: EC 1.2.1.85, 2-hydroxymuconate-6-semialdehyde dehydrogenase
Equation: (2Z,4E)-2-hydroxy-6-oxohexa-2,4-dienoate + NAD(+) + H2O = (2Z,4E)-2-hydroxyhexa-2,4-dienedioate + NADH + 2 H(+)
Participants:
- (2Z,4E)-2-hydroxy-6-oxohexa-2,4-dienoate: CHEBI:71198; formula C6H5O4, charge -1; SMILES O=C/C=C/C=C(\O)C(=O)[O-]
- NAD(+) [NAD(1−)]: CHEBI:57540; formula C21H26N7O14P2, charge -1; SMILES NC(=O)c1ccc[n+]([C@@H]2O[C@H](COP(=O)([O-])OP(=O)([O-])OC[C@H]3O[C@@H](n4cnc5c(N)ncnc54)[C@H](O)[C@@H]3O)[C@@H](O)[C@H]2O)c1
- H2O [water]: CHEBI:15377; formula H2O, charge 0; SMILES O
- (2Z,4E)-2-hydroxyhexa-2,4-dienedioate [(2Z,4E)-2-hydroxymuconate(2−)]: CHEBI:28080; formula C6H4O5, charge -2; SMILES O=C([O-])/C=C/C=C(\O)C(=O)[O-]
- NADH [NADH(2−)]: CHEBI:57945; formula C21H27N7O14P2, charge -2; SMILES NC(=O)C1=CN([C@@H]2O[C@H](COP(=O)([O-])OP(=O)([O-])OC[C@H]3O[C@@H](n4cnc5c(N)ncnc54)[C@H](O)[C@@H]3O)[C@@H](O)[C@H]2O)C=CC1
- 2 x H(+) [hydron]: CHEBI:15378; formula H, charge 1; SMILES [H+]
Reaction SMILES (left to right): [H]C(=O)/C=C/C=C(\O)C(=O)[O-].NC(=O)C1=CC=C[N+]([C@@H]2O[C@H](COP(=O)([O-])OP(=O)([O-])OC[C@H]3O[C@@H](N4C=NC5=C4N=CN=C5N)[C@H](O)[C@@H]3O)[C@@H](O)[C@H]2O)=C1.[H]O[H]>>O=C([O-])/C=C/C=C(\O)C(=O)[O-].NC(=O)C1=CN([C@@H]2O[C@H](COP(=O)([O-])OP(=O)([O-])OC[C@H]3O[C@@H](N4C=NC5=C4N=CN=C5N)[C@H](O)[C@@H]3O)[C@@H](O)[C@H]2O)C=CC1.[H+].[H+]
Status: approved, chemically balanced.
Gene Ontology function: GO:0004029 aldehyde dehydrogenase (NAD+) activity
Cross-references: MetaCyc RXN-8527; KEGG R02762
Specific form of: an aldehyde + NAD(+) + H2O = a carboxylate + NADH + 2 H(+) (RHEA:16185)

Enzymes curated in Swiss-Prot (2 proteins, 2 organisms):
- Pseudomonas putida (Arthrobacter siderocapsulatus): xylG, 2-hydroxymuconic semialdehyde dehydrogenase (P23105; experimental; PMID:7868591)
- Pseudomonas sp. (strain CF600): dmpC, 2-hydroxymuconic semialdehyde dehydrogenase (P19059)

Literature: PMID:7868591, PMID:17090920, PMID:19717587
